Hermansky–Pudlak syndrome pulmonary fibrosis: a rare inherited interstitial lung disease
Hermansky–Pudlak syndrome pulmonary fibrosis: a rare inherited interstitial lung disease. Tadafumi Yokoyama, et al. Eur Respir Rev. 2021 Mar 31;30(159):200193. PMC9488956, F2

Relationships of protein complexes involved in Hermansky–Pudlak syndrome (HPS), biogenesis of intracellular organelles and clinical manifestations of disease. Four stages (I–IV) of melanosome maturation and platelet δ-granule (dense granule), lamellar body and lysosome formation via the endosomal pathway from the TGN are shown. Defects in these vesicles are associated with oculocutaneous albinism, bleeding diathesis, pulmonary fibrosis and excessive cellular deposits in HPS. Protein complexes associated with HPS, including AP-3, BLOC-1, BLOC-2 and BLOC-3, and a Rab32/38 guanine nucleotide exchange factor comprised of HPS1 and HPS4 protein subunits, are involved in the formation of melanosomes, platelet δ-granules, lamellar bodies and lysosomes. TGN: trans-Golgi network; AP: adaptor protein; BLOC: biogenesis of lysosome-related organelles complex.

Text mining of the figure suggests these Homo sapiens genes: RAB32, HPS1, HPS4
